PFKFB4: innate immunity interactions
Curated in InnateDB. Organism: Homo sapiens.

- PPARG interacts with PFKFB4 (physical association; PFKFB4 dna). chromatin immunoprecipitation assay, hepatocyte, hepatoma cell line, PMID 27769068